MNXR204668: reaction in the MetaNetX namespace

Reaction: Palmitoyl-ACP (n-C16:0ACP) (MNXM1564055) + NADP(+) (MNXM5) = trans-Hexadec-2-enoyl-[acyl-carrier protein] (MNXM1564113) + NADPH (MNXM738702)
Not balanced or not checked.
Compounds:
- Palmitoyl-ACP (n-C16:0ACP) (MNXM1564055; vmhM:palmACP), C16H31OS*, charge 0, SMILES [*]SC(=O)CCCCCCCCCCCCCCC
- NADP(+) (MNXM5; chebi:58349), C21H25N7O17P3, charge -3, SMILES NC(=O)C1=CC=C[N+]([C@@H]2O[C@H](COP(=O)([O-])OP(=O)([O-])OC[C@H]3O[C@@H](N4C=NC5=C4N=CN=C5N)[C@H](OP(=O)([O-])[O-])[C@@H]3O)[C@@H](O)[C@H]2O)=C1
- trans-Hexadec-2-enoyl-[acyl-carrier protein] (MNXM1564113; vmhM:tpalm2eACP), C27H49N2O8PS*, charge -1, SMILES [*]OP(=O)([O-])OCC(C)(C)C(O)C(=O)NCCC(=O)NCCSC(=O)C=CCCCCCCCCCCCCC
- NADPH (MNXM738702; chebi:57783), C21H26N7O17P3, charge -4, SMILES NC(=O)C1=CN([C@@H]2O[C@H](COP(=O)([O-])OP(=O)([O-])OC[C@H]3O[C@@H](N4C=NC5=C4N=CN=C5N)[C@H](OP(=O)([O-])[O-])[C@@H]3O)[C@@H](O)[C@H]2O)C=CC1

The same reaction in each source database:
- VMH EAR160y: Nicotinamide adenine dinucleotide phosphate - reduced + h + trans-Hexadec-2-enoyl-[acyl-carrier protein] => Nicotinamide adenine dinucleotide phosphate + Palmitoyl-ACP (n-C16:0ACP)
